1-arachidonyl monoglyceride
Mus musculus, Comparative Toxicogenomics Database, MeSH C026433

Effects on cell and tissue processes:
- [[Docosahexaenoic Acids affects icosanoid metabolic process] which results in decreased abundance of Arachidonic Acid] which results in decreased chemical synthesis of 1-arachidonyl monoglyceride, in Plasma (PMID 26219414)
